BioModels BIOMD0000000247: Ralser2007_Carbohydrate_Rerouting_ROS

Organism: Saccharomyces cerevisiae
Publication: PMID 18154684
Annotated as: KEGG sce00030, KEGG sce00010, GO:0006098, GO:0006096, GO:0006739, GO:0034599

This is the model with unfitted parameters described in the article
Dynamic rerouting of the carbohydrate flux is key to counteracting oxidative stress
Markus Ralser, Mirjam M Wamelink, Axel Kowald, Birgit Gerisch, Gino Heeren, Eduard A Struys, Edda Klipp, Cornelis Jakobs, Michael Breitenbach, Hans Lehrach and Sylvia Krobitsch, J Biol 2007 6(4):10; PMID: 18154684 , doi: 10.1186/jbiol61
Abstract:
BACKGROUND: Eukaryotic cells have evolved various response mechanisms to counteract the deleterious consequences of oxidative stress. Among these processes, metabolic alterations seem to play an important role.
RESULTS: We recently discovered that yeast cells with reduced activity of the key glycolytic enzyme triosephosphate isomerase exhibit an increased resistance to the thiol-oxidizing reagent diamide. Here we show that this phenotype is conserved in Caenorhabditis elegans and that the underlying mechanism is based on a redirection of the metabolic flux from glycolysis to the pentose phosphate pathway, altering the redox equilibrium of the cytoplasmic NADP(H) pool. Remarkably, another key glycolytic enzyme, glyceraldehyde-3-phosphate dehydrogenase (GAPDH), is known to be inactivated in response to various oxidant treatments, and we show that this provokes a similar redirection of the metabolic flux.
CONCLUSION: The naturally occurring inactivation of GAPDH functions as a metabolic switch for rerouting the carbohydrate flux to counteract oxidative stress. As a consequence, altering the homoeostasis of cytoplasmic metabolites is a fundamental mechanism for balancing the redox state of eukaryotic cells under stress conditions.
Different realtive enzyme velocities can be simulated by varying the parameters k_rel_TPI and k_rel_GAPDH .

Compartments: extracellular (size 1) GO:0005576; cytoplasm (size 1) GO:0005829

Species
- High energy phosphates [cytoplasm]: symbol P; initial 5; KEGG C00008; KEGG C00002; CHEBI:16761; CHEBI:15422
- Glucose 6 Phosphate [cytoplasm]: symbol G6P; initial 1.39; CHEBI:17665; KEGG C00668
- Fructose 6 Phosphate [cytoplasm]: symbol F6P; initial 0.28; CHEBI:15946; KEGG C05345
- Fructose-1,6 bisphosphate [cytoplasm]: symbol F16P; initial 0.1; CHEBI:16905; KEGG C00354
- NADH [cytoplasm]: initial 0.39; CHEBI:16908; KEGG C00004
- NAD [cytoplasm]: initial 1.2; CHEBI:15846; KEGG C00003
- 1,3-bisphosphoglycerate [cytoplasm]: symbol BPG; initial 0.1; CHEBI:16001; KEGG C00236
- 3-phosphoglycerate [cytoplasm]: symbol P3G; initial 0.1; CHEBI:17794; KEGG C00197
- 2-phosphoglycerate [cytoplasm]: symbol P2G; initial 0.1; CHEBI:17835; KEGG C00631
- Phosphoenolpyruvate [cytoplasm]: symbol PEP; initial 0.1; CHEBI:18021; KEGG C00074
- Pyruvate [cytoplasm]: symbol PYR; initial 3.36; CHEBI:15361; KEGG C00022
- Acetaldehyde [cytoplasm]: symbol ACE; initial 0.04; CHEBI:15343; KEGG C00084
- CO2 [extracellular]: initial 1; fixed; CHEBI:16526; KEGG C00011
- Ethanol [extracellular]: symbol ETOH; initial 50; fixed; CHEBI:16236; KEGG C00469
- Succinate [extracellular]: symbol SUCC; initial 0.1; fixed; CHEBI:30031
- X [cytoplasm]: initial 0.1; fixed
- glyceraldehyde 3-phosphate [cytoplasm]: symbol GA3P; initial 0.05; CHEBI:17138
- dihydroxyacetone phosphate [cytoplasm]: symbol DHAP; initial 1; CHEBI:16108
- Glycerol [extracellular]: symbol GLY; initial 0.15; fixed; CHEBI:17754; KEGG C00116
- D-6-phosphoglucono-delta-lactone [cytoplasm]: symbol D6PGluconoLactone; initial 0.1; CHEBI:16938
- 6-phosphogluconate [cytoplasm]: symbol D6PGluconate; initial 0.1; CHEBI:16863
- NADP+ [cytoplasm]: symbol NADP; initial 0.4; CHEBI:18009
- NADPH [cytoplasm]: initial 1.6; CHEBI:16474
- ribulose 5-phosphate [cytoplasm]: symbol Ribulose5P; initial 0.1; CHEBI:17363
- ribose 5-phosphate [cytoplasm]: symbol Ribose5P; initial 0.1; CHEBI:17797
- xylulose 5-phosphate [cytoplasm]: symbol Xyl5P; initial 0.1; CHEBI:16332
- sedoheptulose 7-phosphate [cytoplasm]: symbol Seduhept7P; initial 0.1; CHEBI:15721
- erythrose 4-phosphate [cytoplasm]: symbol Erythrose4P; initial 0; CHEBI:48153
- Extracellular Glucose [extracellular]: symbol GLCo; initial 50; fixed; CHEBI:17234; KEGG C00293
- Glucose in Cytosol [cytoplasm]: symbol GLCi; initial 0.087; CHEBI:17234; KEGG C00293
- F2,6P [cytoplasm]: symbol F26BP; initial 0.02; fixed; CHEBI:28602; KEGG C00665

Reactions
1. Hexokinase (phosphorylation): Glucose in Cytosol [cytoplasm] + High energy phosphates [cytoplasm] <=> Glucose 6 Phosphate [cytoplasm]
   rate = cytoplasm * VmGLK * (-G6P * (SUMAXP - (SUMAXP^2 - 2 * SUMAXP * P + 8 * KeqAK * SUMAXP * P + P^2 - 4 * KeqAK * P^2)^0.5) / ((1 - 4 * KeqAK) * KeqGLK) + GLCi * (-SUMAXP + P - 4 * KeqAK * P + (SUMAXP^2 - 2 * SUMAXP * P + 8 * KeqAK * SUMAXP * P + P^2 - 4 * KeqAK * P^2)^0.5) / (2 - 8 * KeqAK)) / (KmGLKATP * KmGLKGLCi * (1 + G6P / KmGLKG6P + GLCi / KmGLKGLCi) * (1 + (SUMAXP - (SUMAXP^2 - 2 * SUMAXP * P + 8 * KeqAK * SUMAXP * P + P^2 - 4 * KeqAK * P^2)^0.5) / ((1 - 4 * KeqAK) * KmGLKADP) + (-SUMAXP + P - 4 * KeqAK * P + (SUMAXP^2 - 2 * SUMAXP * P + 8 * KeqAK * SUMAXP * P + P^2 - 4 * KeqAK * P^2)^0.5) / ((2 - 8 * KeqAK) * KmGLKATP)))
   with VmGLK = 226.452 mMpermin, KeqAK = 0.45, KeqGLK = 3800, KmGLKATP = 0.15 mM, KmGLKGLCi = 0.08 mM, KmGLKG6P = 30 mM, KmGLKADP = 0.23 mM
   Reactome REACT_1318, EC 2.7.1.2, KEGG R00299
2. Glucose-6-phosphate isomerase: Glucose 6 Phosphate [cytoplasm] <=> Fructose 6 Phosphate [cytoplasm]
   rate = cytoplasm * VmPGI / KmPGIG6P * (G6P - F6P / KeqPGI) / (1 + G6P / KmPGIG6P + F6P / KmPGIF6P)
   with VmPGI = 339.677 mMpermin, KmPGIG6P = 1.4 mM, KeqPGI = 0.314, KmPGIF6P = 0.3 mM
   Reactome REACT_116, EC 5.3.1.9, KEGG R00771
3. Phosphofructokinase (phosphorylation): Fructose 6 Phosphate [cytoplasm] + High energy phosphates [cytoplasm] <=> Fructose-1,6 bisphosphate [cytoplasm]
   modifier: F2,6P [cytoplasm] (raises the rate)
   rate = cytoplasm * gR * VmPFK * F6P * (-SUMAXP + P - 4 * KeqAK * P + (SUMAXP^2 - 2 * SUMAXP * P + 8 * KeqAK * SUMAXP * P + P^2 - 4 * KeqAK * P^2)^0.5) * (1 + F6P / KmPFKF6P + (-SUMAXP + P - 4 * KeqAK * P + (SUMAXP^2 - 2 * SUMAXP * P + 8 * KeqAK * SUMAXP * P + P^2 - 4 * KeqAK * P^2)^0.5) / ((2 - 8 * KeqAK) * KmPFKATP) + gR * F6P * (-SUMAXP + P - 4 * KeqAK * P + (SUMAXP^2 - 2 * SUMAXP * P + 8 * KeqAK * SUMAXP * P + P^2 - 4 * KeqAK * P^2)^0.5) / ((2 - 8 * KeqAK) * KmPFKATP * KmPFKF6P)) / ((2 - 8 * KeqAK) * KmPFKATP * KmPFKF6P * (L0 * (1 + CPFKF26BP * F26BP / KPFKF26BP + CPFKF16BP * F16P / KPFKF16BP)^2 * (1 + 2 * CPFKAMP * KeqAK * (SUMAXP - (SUMAXP^2 - 2 * SUMAXP * P + 8 * KeqAK * SUMAXP * P + P^2 - 4 * KeqAK * P^2)^0.5)^2 / ((-1 + 4 * KeqAK) * KPFKAMP * (SUMAXP - P + 4 * KeqAK * P - (SUMAXP^2 - 2 * SUMAXP * P + 8 * KeqAK * SUMAXP * P + P^2 - 4 * KeqAK * P^2)^0.5)))^2 * (1 + CiPFKATP * (-SUMAXP + P - 4 * KeqAK * P + (SUMAXP^2 - 2 * SUMAXP * P + 8 * KeqAK * SUMAXP * P + P^2 - 4 * KeqAK * P^2)^0.5) / ((2 - 8 * KeqAK) * KiPFKATP))^2 * (1 + CPFKATP * (-SUMAXP + P - 4 * KeqAK * P + (SUMAXP^2 - 2 * SUMAXP * P + 8 * KeqAK * SUMAXP * P + P^2 - 4 * KeqAK * P^2)^0.5) / ((2 - 8 * KeqAK) * KmPFKATP))^2 / ((1 + F26BP / KPFKF26BP + F16P / KPFKF16BP)^2 * (1 + 2 * KeqAK * (SUMAXP - (SUMAXP^2 - 2 * SUMAXP * P + 8 * KeqAK * SUMAXP * P + P^2 - 4 * KeqAK * P^2)^0.5)^2 / ((-1 + 4 * KeqAK) * KPFKAMP * (SUMAXP - P + 4 * KeqAK * P - (SUMAXP^2 - 2 * SUMAXP * P + 8 * KeqAK * SUMAXP * P + P^2 - 4 * KeqAK * P^2)^0.5)))^2 * (1 + (-SUMAXP + P - 4 * KeqAK * P + (SUMAXP^2 - 2 * SUMAXP * P + 8 * KeqAK * SUMAXP * P + P^2 - 4 * KeqAK * P^2)^0.5) / ((2 - 8 * KeqAK) * KiPFKATP))^2) + (1 + F6P / KmPFKF6P + (-SUMAXP + P - 4 * KeqAK * P + (SUMAXP^2 - 2 * SUMAXP * P + 8 * KeqAK * SUMAXP * P + P^2 - 4 * KeqAK * P^2)^0.5) / ((2 - 8 * KeqAK) * KmPFKATP) + gR * F6P * (-SUMAXP + P - 4 * KeqAK * P + (SUMAXP^2 - 2 * SUMAXP * P + 8 * KeqAK * SUMAXP * P + P^2 - 4 * KeqAK * P^2)^0.5) / ((2 - 8 * KeqAK) * KmPFKATP * KmPFKF6P))^2))
   with gR = 5.12, VmPFK = 182.903 mMpermin, KeqAK = 0.45, KmPFKF6P = 0.1 mM, KmPFKATP = 0.71 mM, L0 = 0.66, CPFKF26BP = 0.0174, KPFKF26BP = 0.000682 mM, CPFKF16BP = 0.397, KPFKF16BP = 0.111 mM, CPFKAMP = 0.0845, KPFKAMP = 0.0995 mM, CiPFKATP = 100, KiPFKATP = 0.65 mM, CPFKATP = 3
   Reactome REACT_736, EC 2.7.1.11, KEGG R00756
4. Aldolase (conversion): Fructose-1,6 bisphosphate [cytoplasm] <=> dihydroxyacetone phosphate [cytoplasm] + glyceraldehyde 3-phosphate [cytoplasm]
   rate = cytoplasm * VmALD * F16P / KmALDF16P * (1 - DHAP * GA3P / (F16P * KeqALD)) / (1 + F16P / KmALDF16P + DHAP / KmALDDHAP + GA3P / KmALDGAP + F16P * GA3P / (KmALDF16P * KmALDGAPi) + DHAP * GA3P / (KmALDDHAP * KmALDGAP))
   with VmALD = 322.258 mMpermin, KeqTPI = 0.045, KeqALD = 0.069, KmALDF16P = 0.3 mM, KmALDDHAP = 2.4 mM, KmALDGAP = 2 mM, KmALDGAPi = 10 mM
   Reactome REACT_1602, EC 4.1.2.13, KEGG R01070
5. Glycerol 3-phosphate dehydrogenase: dihydroxyacetone phosphate [cytoplasm] + NADH [cytoplasm] <=> Glycerol [extracellular] + NAD [cytoplasm]
   rate = cytoplasm * VmG3PDH * (-GLY * NAD / KeqG3PDH + NADH * DHAP / (1 + KeqTPI)) / (KmG3PDHDHAP * KmG3PDHNADH * (1 + NAD / KmG3PDHNAD + NADH / KmG3PDHNADH) * (1 + GLY / KmG3PDHGLY + DHAP / ((1 + KeqTPI) * KmG3PDHDHAP)))
   with VmG3PDH = 70.15 mMpermin, KeqG3PDH = 4300, KeqTPI = 0.045, KmG3PDHDHAP = 0.4 mM, KmG3PDHNADH = 0.023 mM, KmG3PDHNAD = 0.93 mM, KmG3PDHGLY = 1 mM
   EC 1.1.1.8
6. Glyceraldehyde 3-phosphate dehydrogenase: glyceraldehyde 3-phosphate [cytoplasm] + NAD [cytoplasm] <=> 1,3-bisphosphoglycerate [cytoplasm] + NADH [cytoplasm]
   rate = cytoplasm * k_rel_GAPDH * VmGAPDHf * GA3P * NAD / (KmGAPDHGAP * KmGAPDHNAD) * (1 - BPG * NADH / (GA3P * NAD * KeqGAPDH)) / ((1 + GA3P / KmGAPDHGAP + BPG / KmGAPDHBPG) * (1 + NAD / KmGAPDHNAD + NADH / KmGAPDHNADH))
   with VmGAPDHr = 6549.68 mMpermin, KmGAPDHBPG = 0.0098 mM, KmGAPDHNADH = 0.06 mM, KeqTPI = 0.045, VmGAPDHf = 1184.52 mMpermin, KmGAPDHGAP = 0.21 mM, KmGAPDHNAD = 0.09 mM, KeqGAPDH = 0.005
   Reactome REACT_1847, EC 1.2.1.12, KEGG R01061
7. Phosphoglycerate kinase (phosphorylation): 1,3-bisphosphoglycerate [cytoplasm] <=> 3-phosphoglycerate [cytoplasm] + High energy phosphates [cytoplasm]
   rate = cytoplasm * VmPGK * (KeqPGK * BPG * (SUMAXP - (SUMAXP^2 - 2 * SUMAXP * P + 8 * KeqAK * SUMAXP * P + P^2 - 4 * KeqAK * P^2)^0.5) / (1 - 4 * KeqAK) - (-SUMAXP + P - 4 * KeqAK * P + (SUMAXP^2 - 2 * SUMAXP * P + 8 * KeqAK * SUMAXP * P + P^2 - 4 * KeqAK * P^2)^0.5) * P3G / (2 - 8 * KeqAK)) / (KmPGKATP * KmPGKP3G * (1 + (SUMAXP - (SUMAXP^2 - 2 * SUMAXP * P + 8 * KeqAK * SUMAXP * P + P^2 - 4 * KeqAK * P^2)^0.5) / ((1 - 4 * KeqAK) * KmPGKADP) + (-SUMAXP + P - 4 * KeqAK * P + (SUMAXP^2 - 2 * SUMAXP * P + 8 * KeqAK * SUMAXP * P + P^2 - 4 * KeqAK * P^2)^0.5) / ((2 - 8 * KeqAK) * KmPGKATP)) * (1 + BPG / KmPGKBPG + P3G / KmPGKP3G))
   with VmPGK = 1306.45 mMpermin, KeqPGK = 3200, KeqAK = 0.45, KmPGKATP = 0.3 mM, KmPGKP3G = 0.53 mM, KmPGKADP = 0.2 mM, KmPGKBPG = 0.003 mM
   Reactome REACT_1771, EC 2.7.2.3, KEGG R01512
8. Phosphoglycerate mutase: 3-phosphoglycerate [cytoplasm] <=> 2-phosphoglycerate [cytoplasm]
   rate = cytoplasm * VmPGM / KmPGMP3G * (P3G - P2G / KeqPGM) / (1 + P3G / KmPGMP3G + P2G / KmPGMP2G)
   with VmPGM = 2525.81 mMpermin, KmPGMP3G = 1.2 mM, KeqPGM = 0.19, KmPGMP2G = 0.08 mM
   Reactome REACT_576, EC 5.4.2.1, KEGG R01518
9. Enolase: 2-phosphoglycerate [cytoplasm] <=> Phosphoenolpyruvate [cytoplasm]
   rate = cytoplasm * VmENO / KmENOP2G * (P2G - PEP / KeqENO) / (1 + P2G / KmENOP2G + PEP / KmENOPEP)
   with VmENO = 365.806 mMpermin, KmENOP2G = 0.04 mM, KeqENO = 6.7, KmENOPEP = 0.5 mM
   Reactome REACT_1400, EC 4.2.1.11, KEGG R00658
10. Pyruvate kinase (phosphorylation): Phosphoenolpyruvate [cytoplasm] <=> Pyruvate [cytoplasm] + High energy phosphates [cytoplasm]
   rate = cytoplasm * VmPYK / (KmPYKPEP * KmPYKADP) * (PEP * (SUMAXP - (P^2 - 4 * KeqAK * P^2 - 2 * P * SUMAXP + 8 * KeqAK * P * SUMAXP + SUMAXP^2)^0.5) / (1 - 4 * KeqAK) - PYR * (P - 4 * KeqAK * P - SUMAXP + (P^2 - 4 * KeqAK * P^2 - 2 * P * SUMAXP + 8 * KeqAK * P * SUMAXP + SUMAXP^2)^0.5) / (2 - 8 * KeqAK) / KeqPYK) / ((1 + PEP / KmPYKPEP + PYR / KmPYKPYR) * (1 + (P - 4 * KeqAK * P - SUMAXP + (P^2 - 4 * KeqAK * P^2 - 2 * P * SUMAXP + 8 * KeqAK * P * SUMAXP + SUMAXP^2)^0.5) / (2 - 8 * KeqAK) / KmPYKATP + (SUMAXP - (P^2 - 4 * KeqAK * P^2 - 2 * P * SUMAXP + 8 * KeqAK * P * SUMAXP + SUMAXP^2)^0.5) / (1 - 4 * KeqAK) / KmPYKADP))
   with VmPYK = 1088.71 mMpermin, KmPYKPEP = 0.14 mM, KmPYKADP = 0.53 mM, KeqAK = 0.45, KeqPYK = 6500, KmPYKPYR = 21 mM, KmPYKATP = 1.5 mM
   Reactome REACT_1911, EC 2.7.1.40, KEGG R00200
11. Pyruvate decarboxylase: Pyruvate [cytoplasm] <=> Acetaldehyde [cytoplasm] + CO2 [extracellular]
   rate = cytoplasm * VmPDC * PYR^nPDC / KmPDCPYR^nPDC / (1 + PYR^nPDC / KmPDCPYR^nPDC)
   with VmPDC = 174.194 mMpermin, nPDC = 1.9, KmPDCPYR = 4.33 mM
   EC 4.1.1.1, KEGG R00224
12. Succinate synthesis (composite process): 2 Acetaldehyde [cytoplasm] + 3 NAD [cytoplasm] <=> 3 NADH [cytoplasm] + Succinate [extracellular]
   rate = cytoplasm * KSUCC * ACE
   with KSUCC = 21.4 permin
   GO:0006105
13. Alcohol dehydrogenase: Acetaldehyde [cytoplasm] + NADH [cytoplasm] <=> Ethanol [extracellular] + NAD [cytoplasm]
   rate = cytoplasm * (-VmADH / (KiADHNAD * KmADHETOH) * (NAD * ETOH - NADH * ACE / KeqADH) / (1 + NAD / KiADHNAD + KmADHNAD * ETOH / (KiADHNAD * KmADHETOH) + KmADHNADH * ACE / (KiADHNADH * KmADHACE) + NADH / KiADHNADH + NAD * ETOH / (KiADHNAD * KmADHETOH) + KmADHNADH * NAD * ACE / (KiADHNAD * KiADHNADH * KmADHACE) + KmADHNAD * ETOH * NADH / (KiADHNAD * KmADHETOH * KiADHNADH) + NADH * ACE / (KiADHNADH * KmADHACE) + NAD * ETOH * ACE / (KiADHNAD * KmADHETOH * KiADHACE) + ETOH * NADH * ACE / (KiADHETOH * KiADHNADH * KmADHACE)))
   with VmADH = 810 mMpermin, KiADHNAD = 0.92 mM, KmADHETOH = 17 mM, KeqADH = 6.9e-05, KmADHNAD = 0.17 mM, KmADHNADH = 0.11 mM, KiADHNADH = 0.031 mM, KmADHACE = 1.11 mM, KiADHACE = 1.1 mM, KiADHETOH = 90 mM
   Reactome REACT_799, EC 1.1.1.2, KEGG R00746
14. ATPase activity: High energy phosphates [cytoplasm] <=> X [cytoplasm]
   rate = cytoplasm * KATPASE * (P - 4 * KeqAK * P - SUMAXP + (P^2 - 4 * KeqAK * P^2 - 2 * P * SUMAXP + 8 * KeqAK * P * SUMAXP + SUMAXP^2)^0.5) / (2 - 8 * KeqAK)
   with KATPASE = 39.5 permin, KeqAK = 0.45
   EC 3.6.1.3, GO:0016887
15. vTPI: glyceraldehyde 3-phosphate [cytoplasm] <=> dihydroxyacetone phosphate [cytoplasm]
   rate = cytoplasm * k_rel_TPI * (VmDHAP * GA3P / KmGA3P - VmGA3P * DHAP / KmDHAP) / (1 + GA3P / KmGA3P + DHAP / KmDHAP)
   with KmGA3P = 1.27 mM, KmDHAP = 1.23 mM, VmDHAP = 10900 mMpermin, VmGA3P = 555 mMpermin
   KEGG R01015, GO:0004807, EC 5.3.1.1
16. vG6PDH: Glucose 6 Phosphate [cytoplasm] + NADP+ [cytoplasm] => D-6-phosphoglucono-delta-lactone [cytoplasm] + NADPH [cytoplasm]
   modifier: NADPH [cytoplasm]
   rate = cytoplasm * VmG6PDH * G6P * NADP / (KmG6P * KmNADP) / ((1 + G6P / KmG6P + NADPH / KiNADPH) * (1 + NADP / KmNADP))
   with VmG6PDH = 4 mMpermin, KmG6P = 0.04 mM, KmNADP = 0.02 mM, KiNADPH = 0.017 mM
   KEGG R00835, EC 1.1.1.49, GO:0004345
17. v6PGL: D-6-phosphoglucono-delta-lactone [cytoplasm] => 6-phosphogluconate [cytoplasm]
   rate = cytoplasm * Vm6PGL * D6PGluconoLactone / (Km6PGL + D6PGluconoLactone)
   with Vm6PGL = 4 mMpermin, Km6PGL = 0.8 mM
   GO:0017057, KEGG R02035
18. vGluDH: 6-phosphogluconate [cytoplasm] + NADP+ [cytoplasm] => ribulose 5-phosphate [cytoplasm] + NADPH [cytoplasm]
   modifier: NADPH [cytoplasm]
   rate = cytoplasm * VmGluDH * D6PGluconate * NADP / (KmGluconate * KmNADP) / ((1 + D6PGluconate / KmGluconate + NADPH / KiNADPH) * (1 + NADP / KmNADP))
   with VmGluDH = 4 mMpermin, KmGluconate = 0.02 mM, KmNADP = 0.03 mM, KiNADPH = 0.03 mM
   KEGG R01528, GO:0004616
19. vPPI: ribulose 5-phosphate [cytoplasm] <=> ribose 5-phosphate [cytoplasm]
   rate = cytoplasm * (VmPPIf * Ribulose5P / KmRibu5P - VmPPIr * Ribose5P / KmRibo5P) / (1 + Ribulose5P / KmRibu5P + Ribose5P / KmRibo5P)
   with VmPPIf = 3458 mMpermin, VmPPIr = 3458 mMpermin, KmRibu5P = 1.6 mM, KmRibo5P = 1.6 mM
   KEGG R01056, GO:0004751
20. vTransk1 (conversion): ribose 5-phosphate [cytoplasm] + xylulose 5-phosphate [cytoplasm] <=> glyceraldehyde 3-phosphate [cytoplasm] + sedoheptulose 7-phosphate [cytoplasm]
   rate = cytoplasm * (VmTransk1f * Ribose5P * Xyl5P / (KmRibose5P * KmXyl5P) - VmTransk1r * GA3P * Seduhept7P / (KmGA3P * KmSeduhept)) / ((1 + Ribose5P / KmRibose5P + GA3P / KmGA3P) * (1 + Xyl5P / KmXyl5P + Seduhept7P / KmSeduhept))
   with VmTransk1f = 4 mMpermin, VmTransk1r = 2 mMpermin, KmRibose5P = 0.1 mM, KmXyl5P = 0.15 mM, KmGA3P = 0.1 mM, KmSeduhept = 0.15 mM
   GO:0004802, KEGG R01641
21. vR5PI: ribulose 5-phosphate [cytoplasm] <=> xylulose 5-phosphate [cytoplasm]
   rate = cytoplasm * (VmR5PIf * Ribulose5P / KmRibu5P - VmR5PIr * Xyl5P / KmXyl) / (1 + Ribulose5P / KmRibu5P + Xyl5P / KmXyl)
   with VmR5PIf = 1039 mMpermin, VmR5PIr = 1039 mMpermin, KmRibu5P = 1.5 mM, KmXyl = 1.5 mM
22. vTransald (conversion): sedoheptulose 7-phosphate [cytoplasm] + glyceraldehyde 3-phosphate [cytoplasm] <=> Fructose 6 Phosphate [cytoplasm] + erythrose 4-phosphate [cytoplasm]
   rate = cytoplasm * (VmTransaldf * GA3P * Seduhept7P / (KmGA3P * KmSeduhept) - VmTransaldr * F6P * Erythrose4P / (KmF6P * KmEry4P)) / ((1 + GA3P / KmGA3P + F6P / KmF6P) * (1 + Seduhept7P / KmSeduhept + Erythrose4P / KmEry4P))
   with VmTransaldf = 55 mMpermin, VmTransaldr = 10 mMpermin, KmGA3P = 0.22 mM, KmSeduhept = 0.18 mM, KmF6P = 0.32 mM, KmEry4P = 0.018 mM
   GO:0004801, KEGG R01827
23. vTransk2 (conversion): xylulose 5-phosphate [cytoplasm] + erythrose 4-phosphate [cytoplasm] <=> glyceraldehyde 3-phosphate [cytoplasm] + Fructose 6 Phosphate [cytoplasm]
   rate = cytoplasm * (VmTransk2f * Erythrose4P * Xyl5P / (KmEry4P * KmXyl5P) - VmTransk2r * F6P * GA3P / (KmF6P * KmGA3P)) / ((1 + Xyl5P / KmXyl5P + GA3P / KmGA3P) * (1 + Erythrose4P / KmEry4P + F6P / KmF6P))
   with VmTransk2f (VmTransk2F) = 3.2 mMpermin, VmTransk2r = 43 mMpermin, KmXyl5P = 0.16 mM, KmEry4P = 0.09 mM, KmF6P = 1.1 mM, KmGA3P = 2.1 mM
   KEGG R01830, GO:0004802
24. vNADPH: NADPH [cytoplasm] => NADP+ [cytoplasm]
   rate = cytoplasm * kNADPH * NADPH
   with kNADPH = 2 permin
   GO:0070995
25. Glucose transport (transport): Extracellular Glucose [extracellular] <=> Glucose in Cytosol [cytoplasm]
   rate = cytoplasm * VmGLT * (GLCo - GLCi / KeqGLT) / (KmGLTGLCo * (1 + GLCo / KmGLTGLCo + GLCi / KmGLTGLCi + 0.91 * GLCo * GLCi / (KmGLTGLCi * KmGLTGLCo)))
   with VmGLT = 97.264 mMpermin, KeqGLT = 1 mM, KmGLTGLCo = 1.1918 mM, KmGLTGLCi = 1.1918 mM
   GO:0046323, Reactome REACT_2092

Rules and equations
- ratio_NADPH_NADP = NADPH / NADP

Parameters
k_rel_TPI = 1; k_rel_GAPDH = 1; SUMAXP (sum of AXP conc) = 4.1